NOL12 (Homo sapiens): relations recorded in Comparative Toxicogenomics Database

NOL12 is affected by Copper [PMID 24690739]; FR900359 [PMID 37730182]; N(alpha)-methyl-L-tryptophan [PMID 31054353]; Vincristine [PMID 23649840]; atrazine [PMID 22378314]; benzo[a]pyrene [PMID 27901495]; bisphenol A [PMID 29275510]; caffeine [PMID 35688186]; carbamazepine [PMID 25979313]; cyclosporin A [PMID 22147139]; disulfiram [PMID 24690739]; doxorubicin [PMID 29803840]; ozone [PMID 35430440]; quercetin [PMID 35688186]; ribonucleotide; trichostatin A [PMID 28542535]; valproic acid [PMID 23179753, 29154799].